Causal activity model. Organism: Danio rerio.

1. activity of prps1a [mutant phenotype: PMID 30874365]
   is causally upstream of or within inner ear development [mutant phenotype: PMID 30874365]
2. activity of prps1b [mutant phenotype: PMID 30874365]
   is causally upstream of or within inner ear development [mutant phenotype: PMID 30874365]

Gene products: prps1a, prps1b

Model: Inner ear development enabled by prps1a and prps1b Drer